2-Methyl-1-hydroxypropyl-ThPP + Enzyme N6-(lipoyl)lysine <=> [Dihydrolipoyllysine-residue (2-methylpropanoyl)transferase] S-(2-methylpropanoyl)dihydrolipoyllysine + Thiamin diphosphate
KEGG reaction R07600

Equation
2-Methyl-1-hydroxypropyl-ThPP + Enzyme N6-(lipoyl)lysine <=> [Dihydrolipoyllysine-residue (2-methylpropanoyl)transferase] S-(2-methylpropanoyl)dihydrolipoyllysine + Thiamin diphosphate

Compounds
- Thiamin diphosphate (C00068, C12H19N4O7P2S)
- Enzyme N6-(lipoyl)lysine (C15972, C8H14NOS2R)
- 2-Methyl-1-hydroxypropyl-ThPP (C15976, C16H27N4O8P2S)
- [Dihydrolipoyllysine-residue (2-methylpropanoyl)transferase] S-(2-methylpropanoyl)dihydrolipoyllysine (C15977, C12H22NO2S2R)

Substrate-product pairs
- Thiamin diphosphate / 2-Methyl-1-hydroxypropyl-ThPP (RC00027)
- Enzyme N6-(lipoyl)lysine / [Dihydrolipoyllysine-residue (2-methylpropanoyl)transferase] S-(2-methylpropanoyl)dihydrolipoyllysine (RC00627)
- 2-Methyl-1-hydroxypropyl-ThPP / [Dihydrolipoyllysine-residue (2-methylpropanoyl)transferase] S-(2-methylpropanoyl)dihydrolipoyllysine (RC02953)

Pathways
- Valine, leucine and isoleucine degradation (map00280)
- Lipoic acid metabolism (map00785)

Enzymes
- 3-methyl-2-oxobutanoate dehydrogenase (2-methylpropanoyl-transferring) (EC 1.2.4.4)

Orthologs
- 2-oxoisovalerate dehydrogenase E1 component subunit alpha (BCKDHA, bkdA1, K00166): human BCKDHA; Arabidopsis AT1G21400, AT5G09300, AT5G34780
- 2-oxoisovalerate dehydrogenase E1 component subunit beta (BCKDHB, bkdA2, K00167): human BCKDHB; Arabidopsis BCDH_BETA1, DIN4
- 2-oxoisovalerate dehydrogenase E1 component (bkdA, K11381)

Comment
- Oxo-acid dehydrogenase complexes (see R01701), following after R07599
